MNXR133791: sepiapterin reductase (L-erythro-7,8-dihydrobiopterin forming)

Reaction: NADH + 1-phenyl-1,2-propanedione = Unknown + NAD(+)
Not balanced or not checked.
Compounds:
- NADH (MNXM10; chebi:57945), C21H27N7O14P2, charge -2, SMILES NC(=O)C1=CN([C@@H]2O[C@H](COP(=O)([O-])OP(=O)([O-])OC[C@H]3O[C@@H](N4C=NC5=C4N=CN=C5N)[C@H](O)[C@@H]3O)[C@@H](O)[C@H]2O)C=CC1
- 1-phenyl-1,2-propanedione (MNXM4241; chebi:63552), C9H8O2, charge 0, SMILES CC(=O)C(=O)C1=CC=CC=C1
- Unknown (MNXM1104963; sabiorkM:7)
- NAD(+) (MNXM8; chebi:57540), C21H26N7O14P2, charge -1, SMILES NC(=O)C1=CC=C[N+]([C@@H]2O[C@H](COP(=O)([O-])OP(=O)([O-])OC[C@H]3O[C@@H](N4C=NC5=C4N=CN=C5N)[C@H](O)[C@@H]3O)[C@@H](O)[C@H]2O)=C1
EC numbers: 1.1.1.153 (sepiapterin reductase (L-erythro-7,8-dihydrobiopterin forming))

The same reaction in each source database:
- SABIO-RK 9551: NADH + H+ + 1-Phenyl-1,2-propanedione = Unknown + NAD+
